Caption: The pathway of malonyl-CoA regulation of fatty acid metabolism. MCD catalyzes the conversion of malonyl -CoA to acetyl-CoA in mitochondria. Red circle, inhibition of CPT I and Krebs cycle by malonyl-CoA.
Paper: A case of malonyl coenzyme A decarboxylase deficiency with novel mutations and literature review. Cong Zhao, et al. Front Pediatr. 2023;11:1133134. PMC10152364, F1
Pathway figure: Case of malonyl coenzyme A decarboxylase deficiency with novel mutations and literature review
